# NrdR regulon

Organism: Staphylococcus carnosus subsp. carnosus TM300
Source: RegPrecise 3
Regulator type: Transcription factor
Regulation mode: repressor
Size: 5 genes in 2 operons
Method: comparative genomics reconstruction; positions are relative to the first gene's start codon

Regulated operons:
- nrdI-nrdE-nrdF. Sites: ACACTATATGTTGTGG at -433 (score 5.2); CCACAATATGTAGTGT at -192 (score 5.2). Genes: nrdI (Sca_0378): NrdI protein involved in ribonucleotide reduction; nrdE (Sca_0379): ribonucleotide-diphosphate reductase alpha subunit; nrdF (Sca_0380): ribonucleotide-diphosphate reductase beta subunit.
- nrdD-nrdG. Sites: TTACTATATATTGTGG at -64 (score 5.3); ACACAATATATAGTAA at -32 (score 5.5). Genes: nrdD (Sca_1845): anaerobic ribonucleoside-triphosphate reductase; nrdG (Sca_1844): anaerobic ribonucleoside-triphosphate reductase activating protein.

Biological process: Deoxyribonucleotide biosynthesis
Effector: Deoxyribonucleotides
Regulator family: NrdR
Regulator locus tag: Sca_1292
Regulog: NrdR - Staphylococcaceae
